The adrenal steroid biosynthetic pathway: involved enzymes, hormones, and precursors
46,XY Disorder of Sex Development Caused by 17α-Hydroxylase/17,20-Lyase Deficiency due to Homozygous Mutation of CYP17A1 Gene: Consequences of Late Diagnosis. Giampaolo Papi, et al. Case Rep Endocrinol. 2018;2018:2086861. PMC5941809, Figure 3

The adrenal steroid biosynthetic pathway: involved enzymes, hormones, and precursors. The “block” sites of hormone production in patients affected by 17α-hydroxylase/17,20-lyase deficiency are highlighted by the red stop signs.

Text mining of the figure suggests these Homo sapiens genes: CYP11A1, PLXNA3
